NAD(P)/NADPH interconversion

Organism: Arabidopsis thaliana
Source: AraCyc PMN 17

Identifier: PWY-5083
Pathway class: Interconversions; NAD Metabolism
Linked pathways: NAD+ -> NAD de novo biosynthesis I
References: PMID 3157549, 15247403, 11337409, 15347288, 10548498, 12837548, 10944152, 16658848

Summary:
Supporting evidence for this pathway in Arabidopsis thaliana col: This pathway is on the list of Common Viridiplantae Pathways (CVP) generated for the COMET project, which includes pathways that are thought to be present in all or most Viridiplantae species including algae. All UPP pathways are automatically imported into databases regardless of Pathologic predictions. Summary from MetaCyc: General Background The pyridine nucleotides coenzymes NAD and NADP are omnipresent in all living organisms and are involved in a vast amount of reactions with an enormous variety of corresponding enzymes (>17% of all classified enzymes). The majority of these enzymes exhibit absolute stereospecificity, and use the coenzymes as acceptors for a hydride ion (H-) or an equivalent thereof originating from the reaction substrate. In most cases there is a specific interaction between the enzyme and the coenzyme, causing a change in the coenzyme stereochemistry. Based on this fact the pyridine nucleotide coenzymes are sometimes referred to as "cosubstrates" [PMID 3157549]. The dynamics and regulative aspects of both phosphorylation and desphosphorylation of NAD and NADH are not well understood. Whereas the importance of e.g. NAD(H) and NADP(H) is obvious through their close involvement in energy metabolism and reductive biosynthesis, their interconversion and the role of some of the participating enzymes requires further research. About This Pathway NAD kinases are found in all organisms indicating a crucial role for this enzyme. The enzymes have been discussed in the context of maintaining a physiological balance of reactive oxygen species (ROS) generated in mitochondria [PMID 15247403], where significant changes in the NADP+/NAD+ ratio are observed upon oxidative stress [PMID 11337409]. On the other side a novel NADH kinase has been identified in Arabidopsis which is not associated with mitochondria and related metabolic processes. This NADH kinase has been discussed in connection with an increased metabolic flexibility of nicotinamide metabolism by uncoupling NADP+ synthesis from the redox status of the corresponding pool. However, further research is required to precisely describe its physiological role in the cell [PMID 15347288]. The interconversion of NAD+ to NAD(H) can be performed by two enzymes that are included in this pathway, the NAD(P) transhydrogenase (E.C. 1.6.1.1) where another pyridine nucleotide redox carrier is the acceptor of the hydride ion [PMID 10548498], and the complex I (E.C. 1.6.5.3), (also referred to as complex I), which couples oxidation of NAD(H) to the reduction of ubiquinone (and vice versa) [PMID 12837548]. The hydrolysis of NADP and NADPH in plants is carried out by corresponding phosphatases in dependence on the plant developmental stages and metabolic requirements. The NADP phosphatase activity correlates with the dormancy state of Avena sativa caryopses being involved in the maintenance of steady ratios of NADP and NADPH during seed imbibition, in spite of likewise increased NAD kinase activities [PMID 10944152]. While all of the processes and reactions mentioned so far are universal, the last two enzymes in this pathway have been described only in certain eukaryotic organisms. NAD+ kinase / NADH kinase has been described only in green plants and several yeast species [PMID 15347288, 642063, 642066], and NADPH phosphatase was described only in Zea mays [PMID 16658848].

Reactions in order:
1. NAD+ + NADPH <=> NADH + NADP+ (EC 1.6.1.1, 1.6.1.3; PYRNUTRANSHYDROGEN-RXN)
   no enzyme is linked to this step in the database
   follows step 3
2. NAD+ + ATP => H+ + NADP+ + ADP (EC 2.7.1, 2.7.1.23; NAD-KIN-RXN)
   enzyme: NAD kinase, encoded by NADK2 (AT1G21640), NADK1 (AT3G21070.1)
   enzyme: enzyme, encoded by AT1G04280, AT2G30630, AT3G21080, AT1G06750
   enzyme: NADK3 subunit, encoded by NADK3 (AT1G78590.1)
   follows step 3
3. NADP+ + H2O => NAD+ + phosphate (EC 3.1.3.108; RXN-5822)
   no enzyme is linked to this step in the database
   follows step 1
4. 4 H+ [out] + NAD+ [in] + an ubiquinol <=> 5 H+ [in] + NADH [in] + a ubiquinone (EC 7.1.1.2; NADH-DEHYDROG-A-RXN)
   enzyme: NADH dehydrogenase (ubiquinone), encoded by ATCG00420, ATMG00285, ATMG01320
   enzyme: NADH:ubiquinone reductase (H(+)-translocating), encoded by AT2G07785, ATCG01050, AT2G07689, ATCG01250, ATMG01275, AT5G04750, AT1G67350, AT3G44190, AT2G07751, AT3G27890, AT4G28005, AT1G16700, AT5G22140, ATCG00890
   enzyme: NAD(P)H-quinone oxidoreductase subunit H, chloroplastic, encoded by ATCG01110
   enzyme: NADH-ubiquinone oxidoreductase chain 6, encoded by ATMG00270
   enzyme: NADH-ubiquinone oxidoreductase, encoded by AT2G31490.1
   enzyme: NADH-ubiquinone oxidoreductase chain 4, encoded by ATMG00580
   enzyme: NADH-ubiquinone oxidoreductase chain 3, encoded by ATMG00990
   enzyme: NADH-ubiquinone oxidoreductase chain 4L, encoded by ATMG00650
5. NADH + ATP => H+ + NADPH + ADP (EC 2.7.1, 2.7.1.86; NADH-KINASE-RXN)
   enzyme: NADH kinase, encoded by NADK1 (AT3G21070.1), NADK3 (AT1G78590.1)
   follows step 6
6. NADPH + H2O => NADH + phosphate (EC 3.1.3.108; RXN-7703)
   no enzyme is linked to this step in the database
   follows step 4

Genes (69): NADK2, AT1G04280, AT2G30630, NADK1, NADK3, AT3G21080, AT1G06750, ndhJ, AT2G07785, ndhH, nad6, AT2G31490, ndhD, AT2G07689, ndhB, ATMG01275, AT5G04750, AT1G67350, nad4, AT3G44190, ATMG00285, AT2G07751, ATMG01320, NQR, AT4G28005, AT1G16700, AT5G22140, nad4L, AT3G62790, NdhL, ndhK, ndhA, AT2G20360, NAD5c, NAD5b, NAD5a, NAD1b, NAD1a, GAMMA CA1, AT4G20150, AT2G27730, AT2G33220, AT2G42310, AT2G47690, GAMMA CAL1, AT3G57785, GAMMA CA2, GAMMA CA3, AT4G16450, AT3G12260, GAMMA CAL2, AT3G08610, AT5G52840, nad7, AT3G03100, AT1G79010, AT5G11770, AT4G02580, NAD9, EMB1467, AT1G49140, FRO1, AT2G02050, CI51, AT4G26965, GLDH, ndhI, ndhG, ndhC
